Class: enzyme

Ligands:
ABL127 (inhibitor, inhibition; pIC50 8.0; human; PMID 21639134)
ABL127 (inhibitor, inhibition; pIC50 7.9; human; PMID 24997602)

Target: protein phosphatase methylesterase 1
Family: Carboxylic ester hydrolases; S33: Prolyl aminopeptidase
Genes: human PPME1; mouse Ppme1; rat Ppme1